MNXR101146: Lysophospholipase L1 (2-acylglycerophosphotidate, n-C18:0) (periplasm)

Reaction: H(+) (MNXM1) + octadecanoate (MNXM236) + sn-glycerol 3-phosphate (MNXM66) = 1-octadecanoyl-sn-glycero-3-phosphate (MNXM734212) + H2O (WATER)
Mass and charge balanced.
EC numbers: 3.1.1.5 (lysophospholipase)

The same reaction in each source database:
- BiGG LPLIPAL1A180pp (Lysophospholipase L1 (2-acylglycerophosphotidate, n-C18:0) (periplasm)): Glycerol 3-phosphate + H+ + Octadecanoate (n-C18:0) = 1-octadecanoyl-sn-glycerol 3-phosphate + H2O H2O
- ModelSEED rxn08801 (Lysophospholipase L1 (2-acylglycerophosphotidate, n-C18:0) (periplasm); LPLIPAL1A180pp; Lysophospholipase L1 (2-acylglycerophosphotidate, n-C18:0)): H2O + 1-octadecanoyl-sn-glycerol 3-phosphate = H+ + Glycerol-3-phosphate + ocdca
